A human disease entry

## Genes
  AXIN1 (methylation at the promoter region) (axin 1)

## Pathways
  Hippo signaling pathway (hsa04390)
  Wnt signaling pathway (hsa04310)

Name of this disease: Caudal duplication anomaly
KEGG disease H00934
Category: Congenital malformation

Caudal duplication anomaly is a rare type of developmental disorder that arises from incomplete separation of mono-ovular twins. It can involve various congenital anomalies, but the hallmark is duplication of organs in the caudal region, and most frequently affected organs are genitourinary and gastrointestinal tracts. Recently AXIN1 promotor has been shown to have methylation in patients with caudal duplication anomaly.

## Classification
  Human diseases in ICD-11 classification > 20 Developmental anomalies > Multiple developmental anomalies or syndromes > LD2F  Syndromes with multiple structural anomalies, without predominant body system involvement

## Cross-references
  ICD-11: LD2F.1Y
  MeSH: C564315
  OMIM: 607864

## References
  Rattan KN et al. Caudal duplication--a case report. Pediatr Surg Int 16:445-6 (2000) doi:10.1007/s003839900313
  La Torre R et al. Unusual case of caudal duplication (dipygus). PMID:9502040
  Kroes HY et al. Two cases of the caudal duplication anomaly including a discordant monozygotic twin. Am J Med Genet 112:390-3 (2002) doi:10.1002/ajmg.10594
  Oates NA et al. Increased DNA methylation at the AXIN1 gene in a monozygotic twin from a pair discordant for a caudal duplication anomaly. Am J Hum Genet 79:155-62 (2006) doi:10.1086/505031
